Pathway figure: KEGG and BioCarta pathways of proteins encoded by genes related to cell cycle and ROS whose expression was altered in BS-24-1 cells after treatment with ethyl acetate extract of A
Paper: Molecular Mode of Action of Asteriscus graveolens as an Anticancer Agent. Zainab Tayeh, et al. Int J Mol Sci. 2018 Aug;19(8):2162. PMC6121366, F6
Automatic matches of the figure's words to Homo sapiens gene names (unchecked): RAD21, SMAD4, SKP2, BUB3, BUB1, PCNA, CDK2, CDK7, ATM, ATR, FAS, BID, BAX, CASP3, CASP9, PERP, TSC2, PTEN, MDM2, SMS, E2F4, CDK4, WNK3, MYC

Caption: KEGG and BioCarta pathways of proteins encoded by genes related to cell cycle and ROS whose expression was altered in BS-24-1 cells after treatment with ethyl acetate extract of A. graveolens (A) and (B) Kegg cell cycle pathway and p53 pathway, respectively. In panel (A,B), red stars represent the genes whose expression was altered by treatment with A. graveolens extract while red circles represent cancer-related genes.
